A biosynthetic gene cluster
Organism: Streptomyces aizunensis (NCBI taxon 255848)
Biosynthetic class: PKS
Locus: AY899214.1
Annotation: completeness unknown, quality questionable.

Genes, in cluster order
AAX98183.1 (367 aa, - strand): glycosyltransferase. predicted role: biosynthetic, additional; domains MGT
AAX98184.1 (8147 aa, + strand): polyketide synthase type I. predicted role: biosynthetic; domain order PKS_PP - PKS_KS(Modular-KS) - PKS_AT - PKS_KR - ACP - PKS_KS(Modular-KS) - PKS_AT - PKS_KR - PKS_PP - PKS_KS(Modular-KS) - PKS_AT - PKS_DH - PKS_KR - ACP - PKS_KS(Modular-KS) - PKS_AT - PKS_KR - PKS_PP - PKS_KS(Modular-KS) - PKS_AT - PKS_DHt - PKS_KR - ACP - PKS_Docking_Cterm
AAX98185.1 (3428 aa, + strand): polyketide synthase type I. predicted role: biosynthetic; domain order PKS_Docking_Nterm - PKS_KS(Modular-KS) - PKS_AT - PKS_DH - PKS_KR - ACP - PKS_KS(Modular-KS) - PKS_AT - PKS_KR - ACP - PKS_Docking_Cterm
AAX98186.1 (6751 aa, + strand): polyketide synthase type I. predicted role: biosynthetic; domain order PKS_KS(Modular-KS) - PKS_AT - PKS_DH - PKS_KR - PKS_PP - PKS_KS(Modular-KS) - PKS_AT - PKS_KR - ACP - PKS_KS(Modular-KS) - PKS_AT - PKS_KR - PKS_PP - PKS_KS(Modular-KS) - PKS_AT - PKS_DH - PKS_KR - PKS_PP - PKS_Docking_Cterm
AAX98187.1 (1657 aa, + strand): polyketide synthase type I. predicted role: biosynthetic; domain order PKS_Docking_Nterm - PKS_KS(Modular-KS) - PKS_AT - PKS_KR - PKS_PP - PKS_Docking_Cterm
AAX98188.1 (5207 aa, + strand): polyketide synthase type I. predicted role: biosynthetic; domain order PKS_Docking_Nterm - PKS_KS(Modular-KS) - PKS_AT - PKS_KR - PKS_PP - PKS_KS(Modular-KS) - PKS_AT - PKS_DH - PKS_KR - PKS_PP - PKS_KS(Modular-KS) - PKS_AT - PKS_DH - PKS_KR - PKS_PP - PKS_Docking_Cterm
AAX98189.1 (5432 aa, + strand): polyketide synthase type I. predicted role: biosynthetic; domain order PKS_Docking_Nterm - PKS_KS(Modular-KS) - PKS_AT - PKS_DH - PKS_KR - PKS_PP - PKS_KS(Modular-KS) - PKS_AT - PKS_DH - PKS_KR - PKS_PP - PKS_KS(Modular-KS) - PKS_AT - PKS_DH - PKS_KR - PKS_PP - PKS_Docking_Cterm
AAX98190.1 (3227 aa, + strand): polyketide synthase type I. predicted role: biosynthetic; domain order PKS_Docking_Nterm - PKS_KS(Modular-KS) - PKS_AT - PKS_KR - PKS_PP - PKS_KS(Modular-KS) - PKS_AT - PKS_KR - ACP - PKS_Docking_Cterm
AAX98191.1 (7510 aa, + strand): polyketide synthase type I. predicted role: biosynthetic; domain order PKS_Docking_Nterm - PKS_KS(Modular-KS) - PKS_AT - PKS_DH - PKS_KR - PKS_PP - PKS_KS(Modular-KS) - PKS_AT - PKS_DH - PKS_ER - PKS_KR - ACP - PKS_KS(Modular-KS) - PKS_AT - PKS_DH - PKS_KR - ACP - PKS_KS(Modular-KS) - PKS_AT - PKS_DH - PKS_KR - PKS_PP - PKS_Docking_Cterm
AAX98192.1 (3872 aa, + strand): polyketide synthase type I. predicted role: biosynthetic; domain order PKS_Docking_Nterm - PKS_KS(Modular-KS) - PKS_AT - PKS_DH - PKS_KR - PKS_PP - PKS_KS(Modular-KS) - PKS_AT - PKS_DH - PKS_KR - PKS_PP - Thioesterase
AAX98193.1 (338 aa, - strand): acyl transferase. predicted role: biosynthetic, additional; domain order PKS_AT
AAX98194.1 (283 aa, - strand): membrane protein. predicted role: transport
AAX98195.1 (329 aa, - strand): ABC transporter. predicted role: transport
AAX98196.1 (317 aa, + strand): sugar dehydratase/epimerase. predicted role: biosynthetic, additional; domain order NAD_binding_4
AAX98197.1 (204 aa, + strand): sugar epimerase. predicted role: biosynthetic, additional; domains dTDP_sugar_isom
AAX98198.1 (328 aa, + strand): sugar nucleotidyltransferase. predicted role: biosynthetic, additional
AAX98199.1 (328 aa, + strand): sugar dehydratase/epimerase. predicted role: biosynthetic, additional; domain order NAD_binding_4
AAX98200.1 (214 aa, + strand): thioesterase. predicted role: biosynthetic, additional; domain order Thioesterase
AAX98201.1 (470 aa, + strand): acyl CoA ligase. predicted role: biosynthetic, additional; domain order AMP-binding
AAX98202.1 (553 aa, - strand): amine oxidase
AAX98203.1 (231 aa, - strand): phosphopantetheinyl transferase. predicted role: biosynthetic, additional
AAX98204.1 (306 aa, - strand): unknown
AAX98205.1 (998 aa, - strand): transcriptional regulator. predicted role: regulatory
AAX98206.1 (518 aa, + strand): carboxylase/carboxyltransferase. predicted role: biosynthetic, additional
AAX98207.1 (329 aa, + strand): amidinohydrolase
AAX98208.1 (521 aa, + strand): amide synthetase. predicted role: biosynthetic, additional; domain order AMP-binding
AAX98209.1 (410 aa, + strand): 5-aminolevulinate synthase. predicted role: biosynthetic, additional; domain order Aminotran_1_2
AAX98210.1 (506 aa, + strand): acyl CoA ligase. predicted role: biosynthetic, additional; domain order AMP-binding

References: PMID 15844935

This cluster makes ECO-02301 (MIBiG BGC0000052).

Compounds
ECO-02301: C70H108N2O20, 1296.7495 Da; SMILES C[C@H](\C=C\CC\C=C\C=C\C=C\C=C\C(=O)NC1=C(O)CCC1=O)C(O)[C@@H](C)C(O)\C=C\C=C\C=C\C=C\C=C\CC(OC1OC(C)C(O)C(O)C1O)C(C)C(=O)CC(O)CC(O)CC(O)\C=C\CC(O)CC(O)CC(O)CC(O)\C=C\CC(O)CC(O)CCCN; bioactivity: antifungal; database ids npatlas:NPA03626, pubchem:23724554